Perosamine Synthesis Vibrio (SEED subsystem)

Functional roles, each with the reactions it catalyses.

Phosphomannomutase (EC 5.4.2.8)
  rxn01329: D-mannose-6-phosphate <=> D-Mannose1-phosphate
Mannose-1-phosphate guanylyltransferase (GDP) (EC 2.7.7.22)
  rxn00640: GDP + H+ + D-Mannose1-phosphate <=> Phosphate + GDP-mannose
GDP-mannose 4,6-dehydratase (EC 4.2.1.47)
  rxn00642: GDP-mannose => H2O + GDP-4-dehydro-D-rhamnose

Class: Cell Wall and Capsule > Gram-Negative cell wall components